MNXR103224: Phosphatidylserine transport via ABC system (n-C18:1, periplasm)

Reaction: H(+) (MNXM1) [side 1] + ADP (MNXM40333) [side 1] + Phosphatidylserine (dioctadec-11-enoyl, n-C18:1) (MNXM7662) [side 2] + phosphate (MNXM9) [side 1] = ATP (MNXM3) [side 1] + Phosphatidylserine (dioctadec-11-enoyl, n-C18:1) (MNXM7662) [side 1] + H2O (WATER) [side 1]
Mass and charge balanced. Transport between compartments.
Compounds:
- H(+) (MNXM1; mnx:PROTON), H, charge 1, SMILES [H+]
- ADP (MNXM40333; chebi:456216), C10H12N5O10P2, charge -3, SMILES NC1=NC=NC2=C1N=CN2[C@@H]1O[C@H](COP(=O)([O-])OP(=O)([O-])[O-])[C@@H](O)[C@H]1O
- Phosphatidylserine (dioctadec-11-enoyl, n-C18:1) (MNXM7662; biggM:ps181), C42H76NO10P, charge -2, SMILES CCCCCCC=CCCCCCCCCCC(=O)OCC(COP(=O)([O-])OCCNC(=O)[O-])OC(=O)CCCCCCCCCC=CCCCCCC
- phosphate (MNXM9; chebi:43474), HO4P, charge -2, SMILES [H]OP(=O)([O-])[O-]
- ATP (MNXM3; chebi:30616), C10H12N5O13P3, charge -4, SMILES NC1=NC=NC2=C1N=CN2[C@@H]1O[C@H](COP(=O)([O-])OP(=O)([O-])OP(=O)([O-])[O-])[C@@H](O)[C@H]1O
- H2O (WATER; mnx:WATER), H2O, charge 0, SMILES [H]O[H]

The same reaction in each source database:
- BiGG PS181abcpp (Phosphatidylserine transport via ABC system (n-C18:1, periplasm)): ADP C10H12N5O10P2 [cytosol] + H+ [cytosol] + Phosphate [cytosol] + Phosphatidylserine (dioctadec-11-enoyl, n-C18:1) [periplasm] = ATP C10H12N5O13P3 [cytosol] + H2O H2O [cytosol] + Phosphatidylserine (dioctadec-11-enoyl, n-C18:1) [cytosol]
